Alitretinoin
Rattus norvegicus, Comparative Toxicogenomics Database, MeSH D000077556

Alitretinoin results in increased expression of mRNA:
- Abcd3, Acot2, Arpc1b, Camk2g, Cd37, Col1a2, Coro1b, Crot, Fdft1, Fn1, Hpgds, Igfbp2, Mark1, Ndufaf3, Pik3r3, Rab11b, Rasl11a, Rest, Rpl22, SAA2, Spink1, Tuba1a (PMID 16648578)
- Acta2, Cnn1, Fhl1 (PMID 17161435)
- Ugt1a1, Ugt1a2, Ugt1a5 (PMID 14620509)
- Crabp2 (PMID 16946489)
- Gh1 (PMID 10720163)
- P2rx2 (PMID 16638968)
- Pck1 (PMID 17320364)
- Rbp2 (PMID 19409899)
- Slc27a1 (PMID 10777552)
- Slc2a4 (PMID 16273324)
- Ucp1 (PMID 12414803)

Alitretinoin results in decreased expression of mRNA:
- Ahsg, Atp1b1, Ciao1, Col12a1, Cxcl14, Dnaja1, Hsph1, Lypla1, Pex19, Snn, Ttr, Ugt2b (PMID 16648578)
- Hnf4a, Pdx1 (PMID 21115832)
- Bco1 (PMID 16699835)
- Cyp19a1 (PMID 12706301)
- Esr1 (PMID 16051031)
- UGT1A6 (PMID 14620509)

Alitretinoin results in increased expression of protein:
- Rara, Rxra, Rxrb (PMID 16043492)
- Gsta2 (PMID 15150131)
- P2rx2 (PMID 16638968)
- Slc2a4 (PMID 16273324)

Alitretinoin results in increased phosphorylation of protein:
- Akt1, Insr, Tbc1d4 (PMID 18063688)

Alitretinoin results in decreased activity of protein:
- Gck, Slc2a2 (PMID 21115832)

Alitretinoin results in decreased expression of protein:
- Actg2 (PMID 16043492)

Alitretinoin analog results in increased expression of mRNA:
- Crabp2 (PMID 16946489)

Alitretinoin binds to protein:
- Rxra (PMID 31566444)

Interactions in context:
- [22-hydroxycholesterol co-treated with Alitretinoin] results in increased expression of ABCA1 mRNA (PMID 17478430)
- [22-hydroxycholesterol co-treated with Alitretinoin] results in increased expression of ABCA1 protein (PMID 17478430)
- 15-deoxyprostaglandin J2 inhibits the reaction [Alitretinoin results in increased expression of ACTA2 mRNA] (PMID 17161435)
- Alitretinoin promotes the reaction [25-hydroxycholesterol results in increased expression of ACTA2 mRNA] (PMID 17161435)
- CAMK4 protein promotes the reaction [Alitretinoin results in increased activity of RARA protein] (PMID 15773917)
- [T0901317 co-treated with Alitretinoin] promotes the reaction [Palmitic Acid results in increased activity of CASP3 protein] (PMID 17194744)
- [T0901317 co-treated with Alitretinoin] promotes the reaction [Palmitic Acid results in increased activity of CASP7 protein] (PMID 17194744)
- [9-deoxy-delta-9-prostaglandin D2 co-treated with Alitretinoin] results in increased activity of CEBPB protein (PMID 15150131)
- 15-deoxyprostaglandin J2 inhibits the reaction [Alitretinoin results in increased expression of CNN1 mRNA] (PMID 17161435)
- Alitretinoin promotes the reaction [25-hydroxycholesterol results in increased expression of CNN1 mRNA] (PMID 17161435)
- Alitretinoin promotes the reaction [mono-(2-ethylhexyl)phthalate results in decreased expression of CYP19A1 mRNA] (PMID 12706301)
- Melatonin promotes the reaction [Alitretinoin results in decreased expression of ESR1 mRNA] (PMID 16051031)
- 15-deoxyprostaglandin J2 inhibits the reaction [Alitretinoin results in increased expression of FHL1 mRNA] (PMID 17161435)
- Alitretinoin promotes the reaction [25-hydroxycholesterol results in increased expression of FHL1 mRNA] (PMID 17161435)
- Alitretinoin promotes the reaction [Triiodothyronine results in increased expression of GH1 mRNA] (PMID 10720163)
- Pentetic Acid promotes the reaction [Alitretinoin promotes the reaction [Triiodothyronine results in increased expression of GH1 mRNA]] (PMID 10720163)
- Pentetic Acid promotes the reaction [Alitretinoin results in increased expression of GH1 mRNA] (PMID 10720163)
- Pentetic Acid promotes the reaction [Triiodothyronine promotes the reaction [Alitretinoin results in increased expression of GH1 mRNA]] (PMID 10720163)
- Triiodothyronine promotes the reaction [Alitretinoin results in increased expression of GH1 mRNA] (PMID 10720163)
- Zinc inhibits the reaction [Pentetic Acid promotes the reaction [Alitretinoin promotes the reaction [Triiodothyronine results in increased expression of GH1 mRNA]]] (PMID 10720163)
- Zinc inhibits the reaction [Pentetic Acid promotes the reaction [Alitretinoin results in increased expression of GH1 mRNA]] (PMID 10720163)
- Zinc inhibits the reaction [Pentetic Acid promotes the reaction [Triiodothyronine promotes the reaction [Alitretinoin results in increased expression of GH1 mRNA]]] (PMID 10720163)
- Alitretinoin promotes the reaction [Dexamethasone results in increased expression of GHRH mRNA] (PMID 17090972)
- [9-deoxy-delta-9-prostaglandin D2 co-treated with Alitretinoin] promotes the reaction [[PPARG protein binds to RXRA protein] which binds to GSTA2 promoter] (PMID 15150131)
- [9-deoxy-delta-9-prostaglandin D2 co-treated with Alitretinoin] results in increased expression of GSTA2 mRNA (PMID 15150131)
- [9-deoxy-delta-9-prostaglandin D2 co-treated with Alitretinoin] results in increased expression of GSTA2 protein (PMID 15150131)
- [Pioglitazone co-treated with Alitretinoin] results in increased expression of GSTA2 protein (PMID 15150131)
- [Rosiglitazone co-treated with Alitretinoin] results in increased expression of GSTA2 protein (PMID 15150131)
- [Troglitazone co-treated with Alitretinoin] results in increased expression of GSTA2 protein (PMID 15150131)
- [Alitretinoin co-treated with Clofibrate] results in increased expression of LEP protein (PMID 9751766)
- Alitretinoin results in decreased phosphorylation of and results in decreased activity of MAPK1 protein (PMID 16043492)
- Alitretinoin results in decreased phosphorylation of and results in decreased activity of MAPK3 protein (PMID 16043492)
- [9-deoxy-delta-9-prostaglandin D2 co-treated with Alitretinoin] results in increased activity of NFE2L2 protein (PMID 15150131)
- Alitretinoin binds to and results in increased activity of PPARG protein (PMID 18063688)
- [Bicuculline co-treated with 4-Aminopyridine] promotes the reaction [Alitretinoin results in increased activity of RARA protein] (PMID 15773917)
- Dizocilpine Maleate inhibits the reaction [[Bicuculline co-treated with 4-Aminopyridine] promotes the reaction [Alitretinoin results in increased activity of RARA protein]] (PMID 15773917)
- KN 62 inhibits the reaction [[Bicuculline co-treated with 4-Aminopyridine] promotes the reaction [Alitretinoin results in increased activity of RARA protein]] (PMID 15773917)
- Okadaic Acid promotes the reaction [Alitretinoin results in increased activity of RARA protein] (PMID 15773917)
- STO 609 inhibits the reaction [[Bicuculline co-treated with 4-Aminopyridine] promotes the reaction [Alitretinoin results in increased activity of RARA protein]] (PMID 15773917)
- trichostatin A promotes the reaction [Alitretinoin results in increased activity of RARA protein] (PMID 15773917)
- Dactinomycin inhibits the reaction [Alitretinoin results in increased expression of SLC27A1 mRNA] (PMID 10777552)
- Oligomycins promotes the reaction [Alitretinoin results in increased phosphorylation of TBC1D4 protein] (PMID 18063688)
- 2-(4-nitrophenyl)-4-(4-fluorophenyl)-5-(4-pyridinyl)-1H-imidazole inhibits the reaction [Alitretinoin results in increased expression of UCP1 mRNA] (PMID 12414803)
- Glutathione inhibits the reaction [Alitretinoin results in increased expression of UCP1 mRNA] (PMID 12414803)

Effects on cell and tissue processes:
- [22-hydroxycholesterol co-treated with Alitretinoin] promotes the reaction [APOA1 protein results in increased cholesterol efflux], in Fetus, Astrocytes, Cells, Cultured (PMID 17478430)
- [22-hydroxycholesterol co-treated with Alitretinoin] results in increased cholesterol efflux, in Fetus, Astrocytes, Cells, Cultured (PMID 17478430)
- [methylmercuric chloride affects immune system process] which results in increased abundance of Alitretinoin, in Feces (PMID 31918252)
- Alitretinoin results in increased positive regulation of DNA-binding transcription factor activity, in Pituitary Gland, Cell Line, Tumor (PMID 31566444)
